Idarubicin Action Pathway (SMP0126140)

Organism: Homo sapiens
Category: Drug Action

Summary
Idarubicin is an antineoplastic agent used to treat acute myeloid leukemia (AML) in adults. This drug, from the anthracycline class, is orally administered and has shown activity against breast cancer, lymphomas, and leukemias. Idarubicin has antimitotic and cytotoxic activity. Firstly, idarubicin forms complexes with DNA by intercalation. Secondly, it inhibits topoisomerase II activity by stabilizing the DNA-topoisomerase II complex when it binds to the DNA topoisomerase 2-alpha subunit, this prevents the religation portion of the ligation-religation reaction that is naturally catalyzed by this topoisomerase. Idarubicin may also inhibit polymerase activity, affect the regulation of gene expression, and produce free radical damage to DNA. Idarubicin possesses an antitumor effect against a wide spectrum of tumors, either grafted or spontaneous. Idarubicin is cell cycle-nonspecific.

Proteins
DNA topoisomerase 2-alpha (TOP2A, P11388); Canalicular multispecific organic anion transporter 2 (ABCC3, O15438)

Compounds and other labels in the diagram
Apoptosis; Idarubicin; Inhibition; Magnesium

References
PMID 29126136, PMID 17716648, PMID 1723369, PMID 8036155, PMID 8494991, PMID 11836027, PMID 2845399, PMID 8393377, PMID 9795238, PMID 9813153, PMID 9738950, PMID 9827529